Caption: Retrosynthetic analysis for lipid II.
Paper: Synthesis of Substrates and Biochemical Probes for Study of the Peptidoglycan Biosynthetic Pathway. Radha S. Narayan, et al. European J Org Chem. ;2007(9):1399-1414. PMC2597805, SF8
Pathway figure: Retrosynthetic analysis for lipid II
